Biochemical Basis of Xylooligosaccharide Utilisation by Gut Bacteria
Biochemical Basis of Xylooligosaccharide Utilisation by Gut Bacteria. Ravindra Pal Singh, et al. Int J Mol Sci. 2022 Mar;23(6):2992. PMC8954004, F8

Identification of the XOS-utilising locus in L. reuteri and prediction of XOS metabolic pathways in L. reuteri and B. producta strains. Identification of the XOS-utilising locus in L. reuteri ATCC 53608 and ATCC 100-23C (A). Predicted metabolic pathway for XOS utilising in L. reuteri ATCC 53608 and ATCC 100-23C (B), and B. producta ATCC 27340 (C). During fermentation of XOS, these bacteria can produce SCFA, which can improve human health.

Automatic matches of the figure's words to Homo sapiens gene names (unchecked): TUBB3, AP4B1, BHLHE23, ATP8A2, XYLB, WDTC1
